A compound

Properties:
* Formula: C12H17N2O4P
* Exact mass: 284.0926
* Mol weight: 284.25

Reactions:
* ATP + Psilocin <=> ADP + this compound (R08480, EC 2.7.1.222)
* 2 S-Adenosyl-L-methionine + Norbaeocystin <=> 2 S-Adenosyl-L-homocysteine + this compound (R11934, EC 2.1.1.345)
* S-Adenosyl-L-methionine + Baeocystin <=> S-Adenosyl-L-homocysteine + this compound (R11936, EC 2.1.1.345)
* this compound <=> Psilocin (R12142)

Pathways:
* Indole alkaloid biosynthesis (map00901)
* Biosynthesis of alkaloids derived from shikimate pathway (map01063)
* Metabolic pathways (map01100)
* Biosynthesis of secondary metabolites (map01110)

Modules:
* Psilocybin biosynthesis, tryptophan => this compound (M00962)

Classification:
* Natural toxins > Fungal toxins > Mushroom toxins > Alkaloids
* Secondary metabolites in pathway maps [br08011.html] > Biosynthetic pathways and modules of secondary metabolites
* Prodrugs [br08324.html]

This compound is Psilocybin.
KEGG compound C07576
Also called: Psilocybine

Comment:
* Same as: D12881

Cross-references:
* CAS: 520-52-5
* PubChem: 9779
* PDB-CCD: X8Q[PDBj]
* NIKKAJI: J6.604D
